Clip2 (MGI:MGI:1313136)
GO-CAM causal activity model. Organism: Mus musculus.

Annotated activities:
- Clip2 has microtubule plus-end binding [direct assay: PMID 16148041]
- Clip2 has protein binding; input Clasp1 [physical interaction: PMID 11290329]
- Clip2 has protein binding; input Mapre3 [physical interaction: PMID 16148041]
- Clip2 has protein binding; input Clasp2 [physical interaction: PMID 11290329]
- Clip2 has protein binding; input Mapre1 [physical interaction: PMID 16148041]
- Clip2 has protein binding; input Mapre2 [physical interaction: PMID 16148041]
Other statements:
- Clip2 (located in microtubule cytoskeleton) [direct assay: PMID 11290329]